Clevidipine (USAN/INN)
KEGG drug D08892
Also called: Clevidipine butyrate; Cleviprex (TN)

Properties
- Formula: C21H23Cl2NO6
- Exact mass: 455.0902
- Mol weight: 456.31

Efficacy
- Antihypertensive, Calcium channel blocker

Diseases
- High blood pressure

Targets
- CACNA1-L

Pathways of the targets
- Calcium signaling pathway (hsa04020)
- Cardiac muscle contraction (hsa04260)
- Adrenergic signaling in cardiomyocytes (hsa04261)
- Vascular smooth muscle contraction (hsa04270)

Interactions
- Drug interaction

Class
- Cardiovascular agent
- DG01575  Calcium channel blocker
- DG01496  Calcium channel L type blocker
- DG03231  Antihypertensive
- DG01928  Dihydropyridine calcium channel blocker

Classification
- Anatomical Therapeutic Chemical (ATC) classification > C CARDIOVASCULAR SYSTEM > C08 CALCIUM CHANNEL BLOCKERS > C08C SELECTIVE CALCIUM CHANNEL BLOCKERS WITH MAINLY VASCULAR EFFECTS > C08CA Dihydropyridine derivatives > C08CA16 Clevidipine
- Drug groups > Cardiovascular agent > DG01575  Calcium channel blocker > DG01496  Calcium channel L type blocker
- Drug groups > Cardiovascular agent > DG03231  Antihypertensive > DG01928  Dihydropyridine calcium channel blocker
- Target-based classification of drugs > Ion channels > Voltage-gated ion channels > Calcium channels > CACNA1-L
- New drug approvals in the USA [br08319.html] > New molecular entities and new therapeutic biological products
- New drug approvals in the USA, Europe and Japan [br08328.html] > Approval dates by FDA, EMA and PMDA

Comment
- Dihydropyridine derivative
- ATC code: C08CA16
- Product: D08892<US>

Cross-references
- CAS: 167221-71-8
- PubChem: 96025575
- LigandBox: D08892
- J-GLOBAL: J772.200A
